EC 1.14.15.34: 20-oxo-5-O-mycaminosyltylactone 23-monooxygenase

Class: Oxidoreductases (EC 1.-.-.-) > Acting on paired donors, with incorporation or reduction of molecular oxygen. The oxygen incorporated need not be derived from O2 (EC 1.14.-.-) > With reduced iron-sulfur protein as one donor, and incorporation of one atom of oxygen (EC 1.14.15.-)
Reaction catalysed:
- 20-oxo-5-O-beta-D-mycaminosyltylonolide + 2 reduced [2Fe-2S]-[ferredoxin] + O2 + 2 H(+) = 5-O-beta-D-mycaminosyltylonolide + 2 oxidized [2Fe-2S]-[ferredoxin] + H2O
Rhea reactions: 20-oxo-5-O-beta-D-mycaminosyltylonolide + 2 reduced [2Fe-2S]-[ferredoxin] + O2 + 2 H(+) = 5-O-beta-D-mycaminosyltylonolide + 2 oxidized [2Fe-2S]-[ferredoxin] + H2O (RHEA:24524)
Comments:
- A cytochrome P450 (heme-thiolate) protein involved in the biosynthetic pathway of the macrolide antibiotic tylosin, which is produced by several species of Streptomyces bacteria.
- Formerly EC 1.14.13.186.
Pathways recorded on its proteins:
- Antibiotic biosynthesis; tylosin biosynthesis (1)

Swiss-Prot proteins (1 in 1 organisms):
- Streptomyces fradiae (Streptomyces roseoflavus): tylH1 (Q9ZHQ1)
